# GDNFR
Organism: Homo sapiens
Source: UniProt family, family

Members (5):
1. GFRA1, GFRA2, GFRA3, GFRA4, GFRAL